MNXR206310: reaction in the MetaNetX namespace

Reaction: 1-Hexadecenoylglycerophosphoethanolamine (C16:1 Pe, Delta 9) (MNXM1560718) + R total 2 position (MNXM1563867) = 1,2-distearoylphosphatidylethanolamine (MNXM733922) + H2O (WATER)
Not balanced or not checked.
Compounds:
- 1-Hexadecenoylglycerophosphoethanolamine (C16:1 Pe, Delta 9) (MNXM1560718; vmhM:pe161_hs), C21H42NO7P, charge 0, SMILES CCCCCCC=CCCCCCCCC(=O)OCC(O)COP(=O)(O)OCCN
- R total 2 position (MNXM1563867; vmhM:Rtotal2), CO2*, charge -1, SMILES [*]C(=O)[O-]
- 1,2-distearoylphosphatidylethanolamine (MNXM733922; chebi:47764), C41H82NO8P, charge 0, SMILES CCCCCCCCCCCCCCCCCC(=O)OCC(COP(=O)(O)OCCN)OC(=O)CCCCCCCCCCCCCCCCC
- H2O (WATER; mnx:WATER), H2O, charge 0, SMILES [H]O[H]

The same reaction in each source database:
- VMH PEDH161_HSPLA2: Water + phosphatidylethanolamine => h + R total 2 position + 1-Hexadecenoylglycerophosphoethanolamine (C16:1 Pe, Delta 9)
